Pathway figure: N-myristoylation is involved in the regulation of multiple cellular signal transduction pathways
Paper: Protein lipidation in health and disease: molecular basis, physiological function and pathological implication. Yuan Yuan, et al. Signal Transduct Target Ther. 2024;9(NA). PMC10940682, F6
Text mining of the figure suggests these Homo sapiens genes: NKD2, APC, NMT1, LCK, LYN, BCR, BTK, TLR4, ZAP70, LAT, PLCG1, NEURL1, MYD88, IRF3, MTOR

Caption: N-myristoylation is involved in the regulation of multiple cellular signal transduction pathways. We briefly summarised several well-established signalling pathways that are under the control of N-myristoylation, including the Scr-meditating oncogenetic pathway, Wnt pathway, Akt pathway, STING-autophagy pathway, Notch signalling pathway, TCR activation signalling pathway, TLR4 inflammatory responses, AMPK signalling pathway and B-cell receptor pathway
